gamexpeptide C biosynthetic gene cluster from Photorhabdus laumondii subsp. laumondii TTO1 (MIBiG BGC0001128)

Organism: Photorhabdus laumondii subsp. laumondii TTO1 (NCBI taxon 243265)
Biosynthetic class: NRPS, Type I
Locus: BX470251.1, positions 3865092-3880790
Annotation: completeness unknown, quality questionable.

Compounds
- gamexpeptide C: C29H53N5O5, 551.4047 Da; SMILES CC(C[C@@H]1C(N[C@@H](CC(C)C)C(N[C@H](C(C)C)C(N[C@@H](CC(C)C)C(N[C@H](CC(C)C)C(N1)=O)=O)=O)=O)=O)C

Assembly line
Modules named Unk have no recorded position, so they may be out of order or listed twice.
Module Unk01 on plu3263 (NRPS type1): adenylation selecting valine [Structure-based inference; Sequence-based prediction]
Module Unk02 on plu3263 (NRPS type1): adenylation selecting leucine [Structure-based inference [PMID 22544021]]
Module Unk03 on plu3263 (NRPS type1): adenylation selecting phenylalanine, leucine [Structure-based inference [PMID 22544021]]
Module Unk04 on plu3263 (NRPS type1): adenylation selecting leucine [Structure-based inference [PMID 22544021]]
Module Unk05 on plu3263 (NRPS type1): adenylation selecting leucine [Structure-based inference [PMID 22544021]]

Genes, in cluster order
- plu3263 (CAE15637.1). predicted role: biosynthetic; domain order AMP-binding - PCP - Condensation_Dual - AMP-binding - PCP - Condensation_LCL - AMP-binding - PCP - Condensation_Dual - AMP-binding - PCP - Condensation_Dual - AMP-binding - PCP - Thioesterase

References: PMID 22544021